# References for The Transient Receptor Potential Ca2+/Cation Channel (TRP-CC) Family (TC 1.A.4) (part 3 of 3)

Premkumar, L.S. (2001). Interaction between vanilloid receptors and purinergic metabotropic receptors: pain perception and beyond. Proc. Natl. Acad. Sci. USA 98: 6537-6539.
Putney, J.W., Jr. and R.R. McKay. (1999). Capacitative calcium entry channels. BioEssays 21: 38-46.
Qian, S.H., S. Liu, M. Wang, Q. Wang, C.P. Hu, J.H. Huang, and Z. Zhang. (2025). Deficiency of endothelial TRPV4 cation channels ameliorates experimental abdominal aortic aneurysm. Eur J Pharmacol 986: 177150.
Qiu, A. and C. Hogstrand. (2004). Functional characterisation and genomic analysis of an epithelial calcium channel (ECaC) from pufferfish, Fugu rubripes. Gene 342: 113-123.
Qu, Y., Y. Fu, Y. Liu, C. Liu, B. Xu, Q. Zhang, and P. Jiang. (2023). The role of TRPV1 in RA pathogenesis: worthy of attention. Front Immunol 14: 1232013.
Ramos, H., J. Augustine, B.M. Karan, C. Hernández, A.W. Stitt, T.M. Curtis, and R. Simó. (2024). Sitagliptin eye drops prevent the impairment of retinal neurovascular unit in the new Trpv2 rat model. J Neuroinflammation 21: 312.
Ramsey, I.S., M. Delling, and D.E. Clapham. ((2006)). An introduction to TRP channels. Annu. Rev. Physiol. 68: 619–647.
Riehle, M., D. Tsvetkov, B.O. Gohlke, R. Preissner, C. Harteneck, M. Gollasch, and B. Nürnberg. (2018). Molecular basis for the sensitivity of TRP channels to polyunsaturated fatty acids. Naunyn Schmiedebergs Arch Pharmacol. [Epub: Ahead of Print]
Riera, C.E., M.O. Huising, P. Follett, M. Leblanc, J. Halloran, R. Van Andel, C.D. de Magalhaes Filho, C. Merkwirth, and A. Dillin. (2014). TRPV1 Pain Receptors Regulate Longevity and Metabolism by Neuropeptide Signaling. Cell 157: 1023-1036.
Rish, A.D., Z. Shen, and T.M. Fu. (2022). It takes two to Tango: Two gates orchestrate the opening of human TRPM2. Cell Calcium 101: 102523.
Rixecker, T., I. Mathar, R. Medert, S. Mannebach, A. Pfeifer, P. Lipp, V. Tsvilovskyy, and M. Freichel. (2016). TRPM4-mediated control of FcεRI-evoked Ca2+ elevation comprises enhanced plasmalemmal trafficking of TRPM4 channels in connective tissue type mast cells. Sci Rep 6: 32981.
Rock, M.J., J. Prenen, V.A. Funari, T.L. Funari, B. Merriman, S.F. Nelson, R.S. Lachman, W.R. Wilcox, S. Reyno, R. Quadrelli, A. Vaglio, G. Owsianik, A. Janssens, T. Voets, S. Ikegawa, T. Nagai, D.L. Rimoin, B. Nilius, and D.H. Cohn. (2008). Gain-of-function mutations in TRPV4 cause autosomal dominant brachyolmia. Nat. Genet. 40: 999-1003.
Roessingh, S., W. Wolfgang, and R. Stanewsky. (2015). Loss of Drosophila melanogaster TRPA1 Function Affects "Siesta" Behavior but Not Synchronization to Temperature Cycles. J Biol Rhythms 30: 492-505.
Ruan, Z., E. Haley, I.J. Orozco, M. Sabat, R. Myers, R. Roth, J. Du, and W. Lü. (2021). Structures of the TRPM5 channel elucidate mechanisms of activation and inhibition. Nat Struct Mol Biol 28: 604-613.
Runnels, L.W., L. Yue, and D.E. Clapham. (2001). TRP-PLIK, a bifunctional protein with kinase and ion channel activities. Science 291: 1043-1046.
Saldías, M.P., P. Cruz, I. Silva, O. Orellana-Serradell, B. Lavanderos, D. Maureira, R. Pinto, and O. Cerda. (2023). The Cytoplasmic Region of SARAF Reduces Triple-Negative Breast Cancer Metastasis through the Regulation of Store-Operated Calcium Entry. Int J Mol Sci 24:.
Sanganna Gari, R.R., G. Tagiltsev, R.A. Pumroy, Y. Jiang, M. Blackledge, V.Y. Moiseenkova-Bell, and S. Scheuring. (2023). Intrinsically disordered regions in TRPV2 mediate protein-protein interactions. Commun Biol 6: 966.
Saotome, K., A.K. Singh, M.V. Yelshanskaya, and A.I. Sobolevsky. (2016). Crystal structure of the epithelial calcium channel TRPV6. Nature. [Epub: Ahead of Print]
Saqib, U., S. Munjuluri, S. Sarkar, S. Biswas, O. Mukherjee, H. Satsangi, M.S. Baig, A.G. Obukhov, and K. Hajela. (2023). Transient Receptor Potential Canonical 6 (TRPC6) Channel in the Pathogenesis of Diseases: A Jack of Many Trades. Inflammation 1-17. [Epub: Ahead of Print]
Schäffers, O.J.M., J.G.J. Hoenderop, R.J.M. Bindels, and J.H.F. de Baaij. (2018). The rise and fall of novel renal magnesium transporters. Am. J. Physiol. Renal Physiol 314: F1027-F1033.
Schindl, R. and C. Romanin. (2007). Assembly domains in TRP channels. Biochem Soc Trans 35: 84-85.
Schmitz, C., F. Deason, and A.L. Perraud. (2007). Molecular components of vertebrate Mg2+-homeostasis regulation. Magnes. Res. 20: 6-18.
Schoeber, J.P., C.N. Topala, X. Wang, R.J. Diepens, T.T. Lambers, J.G. Hoenderop, and R.J. Bindels. (2006). RGS2 inhibits the epithelial Ca2+ channel TRPV6. J. Biol. Chem. 281: 29669-29674.
Seebohm, G. and J.A. Schreiber. (2021). Beyond Hot and Spicy: TRPV Channels and their Pharmacological Modulation. Cell Physiol Biochem 55: 108-130.
Shannon, A.H., C.T. Elder, G. Lu, G. Su, A. Mast, M.D. Salmon, W.G. Montgomery, M.D. Spinosa, G.R. Upchurch, Jr, and A.K. Sharma. (2020). Pharmacologic inhibition of transient receptor channel vanilloid 4 attenuates abdominal aortic aneurysm formation. FASEB J. [Epub: Ahead of Print]
Shikha, D., R. Dalai, S. Kumar, and C. Goswami. (2024). Residues of TRPM8 at the Lipid-Water-Interface have Coevolved with Cholesterol Interaction and are Relevant for Diverse Health Disorders. J. Membr. Biol. 257: 345-364.
Shikha, D., Y.T. Chang, and C. Goswami. (2024). TRPM8 affects relative "cooling and heating" of subcellular organelles in microglia in a context-dependent manner. Int J Biochem. Cell Biol. 173: 106615.
Sidi, S., R.W. Friedrich, and T. Nicolson. (2003). NompC TRP channel required for vertebrate sensory hair cell mechanotransduction. Science 301: 96-99.
Sierra-Valdez, F., C.M. Azumaya, L.O. Romero, T. Nakagawa, and J.F. Cordero-Morales. (2018). Structure-function analyses of the ion channel TRPC3 reveal that its cytoplasmic domain allosterically modulates channel gating. J. Biol. Chem. [Epub: Ahead of Print]
Simard C., Hof T., Keddache Z., Launay P. and Guinamard R. (2013). The TRPM4 non-selective cation channel contributes to the mammalian atrial action potential. J Mol Cell Cardiol. 59:11-9.
Singaravelu, G., I. Chatterjee, S. Rahimi, M.K. Druzhinina, L. Kang, X.Z. Xu, and A. Singson. (2012). The sperm surface localization of the TRP-3/SPE-41 Ca2+ -permeable channel depends on SPE-38 function in Caenorhabditis elegans. Dev Biol 365: 376-383.
Singh, A.K., K. Saotome, and A.I. Sobolevsky. (2017). Swapping of transmembrane domains in the epithelial calcium channel TRPV6. Sci Rep 7: 10669.
Singh, A.K., K. Saotome, L.L. McGoldrick, and A.I. Sobolevsky. (2018). Structural bases of TRP channel TRPV6 allosteric modulation by 2-APB. Nat Commun 9: 2465.
Soni, D., H. Khan, S. Chauhan, A. Kaur, S. Dhankhar, N. Garg, and T.G. Singh. (2024). Exploring therapeutic potential: Targeting TRPM7 in neurodegenerative diseases. Int Immunopharmacol 142: 113142.
Sonkusare, S.K., A.D. Bonev, J. Ledoux, W. Liedtke, M.I. Kotlikoff, T.J. Heppner, D.C. Hill-Eubanks, and M.T. Nelson. (2012). Elementary Ca2+ signals through endothelial TRPV4 channels regulate vascular function. Science 336: 597-601.
Souza Bomfim, G.H., V. Costiniti, Y. Li, Y. Idaghdour, and R.S. Lacruz. (2020). TRPM7 activation potentiates SOCE in enamel cells but requires ORAI. Cell Calcium 87: 102187. [Epub: Ahead of Print]
Starkus, J.G., A. Fleig, and R. Penner. (2010). The calcium-permeable non-selective cation channel TRPM2 is modulated by cellular acidification. J. Physiol. 588: 1227-1240.
Startek, J.B., B. Boonen, A. López-Requena, A. Talavera, Y.A. Alpizar, D. Ghosh, N. Van Ranst, B. Nilius, T. Voets, and K. Talavera. (2019). Mouse TRPA1 function and membrane localization are modulated by direct interactions with cholesterol. Elife 8:.
Stokes, A.J., C. Wakano, K.A. Del Carmen, M. Koblan-Huberson, and H. Turner. (2005). Formation of a physiological complex between TRPV2 and RGA protein promotes cell surface expression of TRPV2. J. Cell. Biochem. 94: 669-683.
Störtkuhl, K.F., B.T. Hovemann, and J.R. Carlson. (1999). Olfactory adaptation depends on the Trp Ca2+ channel in Drosophila. J. Neurosci. 19: 4839-4846.
Story, G.M., A.M. Peier, A.J. Reeve, S.R. Eid, J. Mosbacher, T.R. Hricik, T.J. Earley, A.C. Hergarden, D.A. Andersson, S.W. Hwang, P. McIntyre, T. Jegla, S. Bevan, and A. Patapoutian. (2003). ANKTM1, a TRP-like channel expressed in nociceptive neurons, is activated by cold temperatures. Cell 112: 819-829.
Studer, M. and P.A. McNaughton. (2010). Modulation of single-channel properties of TRPV1 by phosphorylation. J. Physiol. 588: 3743-3756.
Stumpf, T., Q. Zhang, D. Hirnet, U. Lewandrowski, A. Sickmann, U. Wissenbach, J. Dörr, C. Lohr, J.W. Deitmer, and C. Fecher-Trost. (2008). The human TRPV6 channel protein is associated with cyclophilin B in human placenta. J. Biol. Chem. 283: 18086-18098.
Suresh K., Servinsky L., Reyes J., Baksh S., Undem C., Caterina M., Pearse DB. and Shimoda LA. (2015). Hydrogen peroxide-induced calcium influx in lung microvascular endothelial cells involves TRPV4. Am J Physiol Lung Cell Mol Physiol. 309(12):L1467-77.
Suzuki, M., J. Sato, K. Kutsuwada, G. Ooki, and M. Imai. (1999). Cloning of a stretch-inhibitable nonselective cation channel. J. Biol. Chem. 274: 6330-6335.
Suzuki, Y., D. Chitayat, H. Sawada, M.A. Deardorff, H.M. McLaughlin, A. Begtrup, K. Millar, J. Harrington, K. Chong, M. Roifman, K. Grand, M. Tominaga, F. Takada, S. Shuster, M. Obara, H. Mutoh, R. Kushima, and G. Nishimura. (2018). TRPV6 Variants Interfere with Maternal-Fetal Calcium Transport through the Placenta and Cause Transient Neonatal Hyperparathyroidism. Am J Hum Genet 102: 1104-1114.
Suzuki, Y., H. Sawada, T. Tokumasu, S. Suzuki, S. Ninomiya, M. Shirai, T. Mukai, C.T. Saito, G. Nishimura, and M. Tominaga. (2020). Novel TRPV6 mutations in the spectrum of transient neonatal hyperparathyroidism. J. Physiol. Sci 70: 33.
Szabó, T., L. Ambrus, N. Zákány, G. Balla, and T. Bíró. (2015). Regulation of TRPC6 ion channels in podocytes - Implications for focal segmental glomerulosclerosis and acquired forms of proteinuric diseases. Acta Physiol Hung 102: 241-251.
Szallasi, A. (2023). The Vanilloid (Capsaicin) Receptor TRPV1 in Blood Pressure Regulation: A Novel Therapeutic Target in Hypertension? Int J Mol Sci 24:.
Taga, A., M.A. Peyton, B. Goretzki, T.Q. Gallagher, A. Ritter, A. Harper, T.O. Crawford, U.A. Hellmich, C.J. Sumner, and B.A. McCray. (2022). TRPV4 mutations causing mixed neuropathy and skeletal phenotypes result in severe gain of function. Ann Clin Transl Neurol. [Epub: Ahead of Print]
Takahashi, K., K. Araki, H. Miyamoto, R. Shirakawa, T. Yoshida, and M. Wakamori. (2021). Capsaicin and Proton Differently Modulate Activation Kinetics of Mouse Transient Receptor Potential Vanilloid-1 Channel Induced by Depolarization. Front Pharmacol 12: 672157.
Tang, H., B. Chen, D. Zhang, R. Wu, K. Qiao, K. Chen, Y. Su, S. Cai, M. Xu, S. Liu, and Z. Liu. (2025). Identification of TRPV1-Inhibitory Peptides from Skin Hydrolysate and Their Skin-Soothing Mechanisms. Mar Drugs 23:.
Tang, Q., W. Guo, L. Zheng, J.X. Wu, M. Liu, X. Zhou, X. Zhang, and L. Chen. (2018). Structure of the receptor-activated human TRPC6 and TRPC3 ion channels. Cell Res. [Epub: Ahead of Print]
Tedeschi, V., M.J. Sisalli, A. Pannaccione, I. Piccialli, P. Molinaro, L. Annunziato, and A. Secondo. (2022). Na/Ca exchanger isoform 1 (NCX1) and canonical transient receptor potential channel 6 (TRPC6) are recruited by STIM1 to mediate Store-Operated Calcium Entry in primary cortical neurons. Cell Calcium 101: 102525.
Tessier, N., M. Ducrozet, M. Dia, S. Badawi, C. Chouabe, C. Crola Da Silva, M. Ovize, G. Bidaux, F. Van Coppenolle, and S. Ducreux. (2023). TRPV1 Channels Are New Players in the Reticulum-Mitochondria Ca Coupling in a Rat Cardiomyoblast Cell Line. Cells 12:.
Thébault, S., G. Cao, H. Venselaar, Q. Xi, R.J. Bindels, and J.G. Hoenderop. (2008). Role of the α-kinase domain in transient receptor potential melastatin 6 channel and regulation by intracellular ATP. J. Biol. Chem. 283: 19999-20007.
Thompson, V., M. Moshirfar, T. Clinch, S. Scoper, S.H. Linn, A. McIntosh, Y. Li, M. Eaton, M. Ferriere, and K. Stasi. (2023). Topical Ocular TRPV1 Antagonist SAF312 (Libvatrep) for Postoperative Pain After Photorefractive Keratectomy. Transl Vis Sci Technol 12: 7.
Toft-Bertelsen, T.L., D. Krízaj, and N. MacAulay. (2017). When size matters: transient receptor potential vanilloid 4 channel as a volume-sensor rather than an osmo-sensor. J. Physiol. [Epub: Ahead of Print]
Ton, H.T., T.X. Phan, A.M. Abramyan, L. Shi, and G.P. Ahern. (2017). Identification of a putative binding site critical for general anesthetic activation of TRPA1. Proc. Natl. Acad. Sci. USA 114: 3762-3767.
Topala, C.N., W.T. Groenestege, S. Thébault, D. van den Berg, B. Nilius, J.G. Hoenderop, and R.J. Bindels. (2007). Molecular determinants of permeation through the cation channel TRPM6. Cell Calcium 41: 513-523.
Tóth, B. and L. Csanády. (2012). Pore collapse underlies irreversible inactivation of TRPM2 cation channel currents. Proc. Natl. Acad. Sci. USA 109: 13440-13445.
Tousova, K., K. Susankova, J. Teisinger, L. Vyklicky, and V. Vlachova. (2004). Oxidizing reagent copper-o-phenanthroline is an open channel blocker of the vanilloid receptor TRPV1. Neuropharmacology 47: 273-285.
Trofimov, Y.A., N.A. Krylov, and R.G. Efremov. (2019). Confined Dynamics of Water in Transmembrane Pore of TRPV1 Ion Channel. Int J Mol Sci 20:.
Tseng, H.H., C.T. Vong, Y.W. Kwan, S.M. Lee, and M.P. Hoi. (2016). TRPM2 regulates TXNIP-mediated NLRP3 inflammasome activation via interaction with p47 phox under high glucose in human monocytic cells. Sci Rep 6: 35016.
Tseng, W.C., D.C. Pryde, K.E. Yoger, K.M. Padilla, B.M. Antonio, S. Han, V. Shanmugasundaram, and A.C. Gerlach. (2018). TRPA1 ankyrin repeat six interacts with a small molecule inhibitor chemotype. Proc. Natl. Acad. Sci. USA 115: 12301-12306.
van de Graaf, S.F.J., J.G.J. Hoenderop, D. Gkika, D. Lamers, J. Prenen, U. Rescher, V. Gerke, O. Staub, B. Nilius, and R.J.M. Bindels. (2003). Functional expression of the epithelial Ca2+ channels (TRPV5 and TRPV6) requires association of the S100A10-annexin 2 complex. EMBO J. 22: 1478-1487.
van Krugten, J., N. Danné, and E.J.G. Peterman. (2022). A local interplay between diffusion and intraflagellar transport distributes TRPV-channel OCR-2 along C. elegans chemosensory cilia. Commun Biol 5: 720.
Vanden Abeele, F., A. Zholos, G. Bidaux, Y. Shuba, S. Thebault, B. Beck, M. Flourakis, Y. Panchin, R. Skryma, and N. Prevarskaya. (2006). Ca2+-independent phospholipase A2-dependent gating of TRPM8 by lysophospholipids. J. Biol. Chem. 281: 40174-40182.
Vennekens, R., A. Menigoz, and B. Nilius. (2012). TRPs in the Brain. Rev Physiol Biochem Pharmacol 163: 27-64.
Viswanath, V., G.M. Story, A.M. Peier, M.J. Petrus, V.M. Lee, S.W. Hwang, A. Patapoutian, and T. Jegla. (2003). Ion channels: opposite thermosensor in fruitfly and mouse. Nature 423: 822-823.
Voets, T., B. Nilius, S. Hoefs, A.W.C.M. van der Kemp, G. Droogmans, R.J.M. Bindels, and J.G.J. Hoenderop. (2004). TRPM6 forms the Mg2+ influx channel involved in intestinal and renal Mg2+ absorption. J. Biol. Chem. 279: 19-25.
Vriens, J., H. Watanabe, A. Janssens, G. Droogmans, T. Voets, and B. Nilius. (2004). Cell swelling, heat, and chemical agonists use distinct pathways for the activation of the cation channel TRPV4. Proc. Natl. Acad. Sci. USA 101: 396-401.
Walker, V. and G.W. Vuister. (2023). Biochemistry and pathophysiology of the Transient Potential Receptor Vanilloid 6 (TRPV6) calcium channel. Adv Clin Chem 113: 43-100.
Wang, H., P. Yang, Y. Lu, J. Wang, J. Jeon, Q. Wang, J.B. Tian, B. Zang, Y. Yu, and M.X. Zhu. (2021). Mechanisms of proton inhibition and sensitization of the cation channel TRPV3. J Gen Physiol 153:.
Wang, H., Q. Chen, S. Zhang, and L. Lu. (2021). A Transient Receptor Potential-like Calcium Ion Channel in the Filamentous Fungus. J Fungi (Basel) 7:.
Wang, H., Z. Xu, B.H. Lee, S. Vu, L. Hu, M. Lee, D. Bu, X. Cao, S. Hwang, Y. Yang, J. Zheng, and Z. Lin. (2018). Gain-of-function mutations in TRPM4 activation gate cause progressive symmetric erythrokeratoderma. J Invest Dermatol. [Epub: Ahead of Print]
Wang, J., M. Su, D. Zhang, L. Zhang, C. Niu, C. Li, S. You, Y. Sang, Y. Zhang, X. Du, and H. Zhang. (2024). The cation channel mechanisms of subthreshold inward depolarizing currents in the mice VTA dopaminergic neurons and their roles in the chronic-stress-induced depression-like behavior. Elife 12:.
Wang, L., Q. Li, L.K. Leung, and W.T. Wong. (2025). Licorice Extract Isoliquiritigenin Increased Cytosol Calcium and Induced Apoptosis in Colon Cancer Cells via Transient Receptor Potential Vanilloid-1. Cancer Med 14: e70705.
Wang, L., R.P. Holmes, and J.B. Peng. (2017). The L530R variation associated with recurrent kidney stones impairs the structure and function of TRPV5. Biochem. Biophys. Res. Commun. 492: 362-367.
Wang, L., T.M. Fu, Y. Zhou, S. Xia, A. Greka, and H. Wu. (2018). Structures and gating mechanism of human TRPM2. Science 362:.
Wang, L.X., C.D. Niu, S.F. Wu, and C.F. Gao. (2021). Molecular characterizations and expression profiles of transient receptor potential channels in the brown planthopper, Nilaparvata lugens. Pestic Biochem Physiol 173: 104780.
Wang, Q., C. Ji, P. Smith, and C.A. McCulloch. (2024). Impact of TRP Channels on Extracellular Matrix Remodeling: Focus on TRPV4 and Collagen. Int J Mol Sci 25:.
Wang, Y., J. Yang, R. Miao, Y. Kang, and Z. Qi. (2020). A novel zinc transporter essential for Arabidopsis zinc and iron-dependent growth. J Plant Physiol. 256: 153296. [Epub: Ahead of Print]
Wang, Y., L. Tan, K. Jiao, C. Xue, Q. Tang, S. Jiang, Y. Ren, H. Chen, T.M.A. El-Aziz, K.N.M. Abdelazeem, Y. Yu, F. Zhao, M.X. Zhu, and Z. Cao. (2022). Scutellarein attenuates atopic dermatitis by selectively inhibiting transient receptor potential vanilloid 3 channels. Br J Pharmacol. [Epub: Ahead of Print]
Wang, Y., S. Liu, Z. Zhang, Y. Ma, K. Qin, J. Du, Y. Wang, B. Wang, H. Qian, X. Pang, F. Zhao, G. Du, and L. Yan. (2025). Design, synthesis and biological activity of novel pyrimidine piperazine ureas as μ-opioid and TRPV1 dual-target ligands for pain management. Eur J Med Chem 292: 117656.
Wang, Y.Y., R.B. Chang, and E.R. Liman. (2010). TRPA1 is a component of the nociceptive response to CO2. J. Neurosci. 30: 12958-12963.
Wei, S., J. Behn, C.P. Poore, S.W. Low, B. Nilius, H. Fan, and P. Liao. (2022). Binding epitope for recognition of human TRPM4 channel by monoclonal antibody M4M. Sci Rep 12: 19562.
Weissgerber, P., U. Kriebs, V. Tsvilovskyy, J. Olausson, O. Kretz, C. Stoerger, S. Mannebach, U. Wissenbach, R. Vennekens, R. Middendorff, V. Flockerzi, and M. Freichel. (2012). Excision of Trpv6 gene leads to severe defects in epididymal Ca2+ absorption and male fertility much like single D541A pore mutation. J. Biol. Chem. 287: 17930-17941.
Wheeler, G.L. and C. Brownlee. (2008). Ca2+ signalling in plants and green algae--changing channels. Trends Plant Sci. 13: 506-514.
Wilkinson, J.A., J.L. Scragg, J.P. Boyle, B. Nilius, and C. Peers. (2008). H2O 2-stimulated Ca2+ influx via TRPM2 is not the sole determinant of subsequent cell death. Pflugers Arch 455: 1141-1151.
Winn, M.P., P.J. Conlon, K.L. Lynn, M.K. Farrington, T. Creazzo, A.F. Hawkins, N. Daskalakis, S.Y. Kwan, S. Ebersviller, J.L. Burchette, M.A. Pericak-Vance, D.N. Howell, J.M. Vance, and P.B. Rosenberg. (2005). A mutation in the TRPC6 cation channel causes familial focal segmental glomerulosclerosis. Science 308: 1801-1804.
Woll, K.A., K.A. Skinner, E. Gianti, N.V. Bhanu, B.A. Garcia, V. Carnevale, R.G. Eckenhoff, and R. Gaudet. (2017). Sites Contributing to TRPA1 Activation by the Anesthetic Propofol Identified by Photoaffinity Labeling. Biophys. J. [Epub: Ahead of Print]
Won, J., J. Kim, H. Jeong, J. Kim, S. Feng, B. Jeong, M. Kwak, J. Ko, W. Im, I. So, and H.H. Lee. (2023). Molecular architecture of the Gα-bound TRPC5 ion channel. Nat Commun 14: 2550.
Wong, F., E.L. Schaefer, B.C. Roop, J.N. LaMendola, D. Johnson-Seaton, and D. Shao. (1989). Proper function of the Drosophila trp gene product during pupal development is important for normal visual transduction in the adult. Neuron 3: 81-94.
Woo SK., Kwon MS., Ivanov A., Geng Z., Gerzanich V. and Simard JM. (2013). Complex N-glycosylation stabilizes surface expression of transient receptor potential melastatin 4b protein. J Biol Chem. 288(51):36409-17.
Wu, F., S. Bu, and H. Wang. (2024). Role of TRP Channels in Metabolism-Related Diseases. Int J Mol Sci 25:.
Xia, R., Z.Z. Mei, H.J. Mao, W. Yang, L. Dong, H. Bradley, D.J. Beech, and L.H. Jiang. (2008). Identification of pore residues engaged in determining divalent cationic permeation in transient receptor potential melastatin subtype channel 2. J. Biol. Chem. 283: 27426-27432.
Xia, X., J. Li, M. Zhang, C. Zhang, K. Lu, and H. Han. (2025). Ulinastatin modulates TRPM4 expression and apoptosis to mitigate cognitive dysfunction in aged perioperative neurocognitive disorder rats. Sci Rep 15: 17774.
Xiao, B., A.E. Dubin, B. Bursulaya, V. Viswanath, T.J. Jegla, and A. Patapoutian. (2008). Identification of transmembrane domain 5 as a critical molecular determinant of menthol sensitivity in mammalian TRPA1 channels. J. Neurosci. 28: 9640-9651.
Xiao, R. and X.Z. Xu. (2009). Function and regulation of TRP family channels in C. elegans. Pflugers Arch 458: 851-860.
Xiao, R., B. Zhang, Y. Dong, J. Gong, T. Xu, J. Liu, and X.Z. Xu. (2013). A genetic program promotes C. elegans longevity at cold temperatures via a thermosensitive TRP channel. Cell 152: 806-817.
Xie, B. and X.Y. Li. (2018). Inflammatory mediators causing cutaneous chronic itch in some diseases via transient receptor potential channel subfamily V member 1 and subfamily A member 1. J Dermatol. [Epub: Ahead of Print]
Xu, H., I.S. Ramsey, S.A. Kotecha, M.M. Moran, J.A. Chong, D. Lawson, P. Ge, J. Lilly, I. Silos-Santiago, Y. Xie, P.S. DiStefano, R. Curtis, and D.E. Clapham. (2002). TRPV3 is a calcium-permeable temperature-sensitive cation channel. Nature 418: 181-186.
Xu, L., Y. Han, X. Chen, A. Aierken, H. Wen, W. Zheng, H. Wang, X. Lu, Z. Zhao, C. Ma, P. Liang, W. Yang, S. Yang, and F. Yang. (2020). Molecular mechanisms underlying menthol binding and activation of TRPM8 ion channel. Nat Commun 11: 3790.
Xu, X.Z., and P.W. Sternberg. (2003). A C. elegans sperm TRP protein required for sperm-egg interactions during fertilization. Cell 114: 285-297.
Xu, X.Z., F. Chien, A. Butler, L. Salkoff, and C. Montell. (2000). TRPgamma, a drosophila TRP-related subunit, forms a regulated cation channel with TRPL. Neuron. 26: 647-657.
Yadav, M., P.P. Chaudhary, G. Ratley, B. D''Souza, M. Kaur, S. Ganesan, J. Kabat, and I.A. Myles. (2024). TRPA1 Influences Skin Infection in Mice and Associates with HIF-1a and MAPK Pathway Modulation. Int J Mol Sci 25:.
Yan, J., C.P. Bengtson, B. Buchthal, A.M. Hagenston, and H. Bading. (2020). Coupling of NMDA receptors and TRPM4 guides discovery of unconventional neuroprotectants. Science 370:.
Yang, F. and J. Zheng. (2017). Understand spiciness: mechanism of TRPV1 channel activation by capsaicin. Protein Cell. [Epub: Ahead of Print]
Yang, F., Y. Cui, K. Wang, and J. Zheng. (2010). Thermosensitive TRP channel pore turret is part of the temperature activation pathway. Proc. Natl. Acad. Sci. USA 107: 7083-7088.
Yang, P.L., X.H. Li, J. Wang, X.F. Ma, B.Y. Zhou, Y.F. Jiao, W.H. Wang, P. Cao, M.X. Zhu, P.W. Li, Z.H. Xiao, C.Z. Li, C.R. Guo, Y.T. Lei, and Y. Yu. (2021). GSK1702934A and M085 directly activate TRPC6 via a mechanism of stimulating the extracellular cavity formed by the pore helix and transmembrane helix S6. J. Biol. Chem. 101125. [Epub: Ahead of Print]
Yang, T., S. Zhao, Y. Yuan, X. Zhao, F. Bu, Z. Zhang, Q. Li, Y. Li, Z. Wei, X. Sun, Y. Zhang, and J. Xie. (2023). Platycodonis Radix Alleviates LPS-Induced Lung Inflammation through Modulation of TRPA1 Channels. Molecules 28:.
Yang, Z., Y. Wang, and G. Chen. (2019). [Clinical features and TRPM6 mutations of an infant with hypomagnesemia with secondary hypocalcemia]. Zhonghua Yi Xue Yi Chuan Xue Za Zhi 36: 834-836.
Yao, J., B. Liu, and F. Qin. (2011). Modular thermal sensors in temperature-gated transient receptor potential (TRP) channels. Proc. Natl. Acad. Sci. USA 108: 11109-11114.
Ye, L., S. Kleiner, J. Wu, R. Sah, R.K. Gupta, A.S. Banks, P. Cohen, M.J. Khandekar, P. Boström, R.J. Mepani, D. Laznik, T.M. Kamenecka, X. Song, W. Liedtke, V.K. Mootha, P. Puigserver, P.R. Griffin, D.E. Clapham, and B.M. Spiegelman. (2012). TRPV4 is a regulator of adipose oxidative metabolism, inflammation, and energy homeostasis. Cell 151: 96-110.
Yelshanskaya, M.V., K.D. Nadezhdin, M.G. Kurnikova, and A.I. Sobolevsky. (2020). Structure and function of the calcium-selective TRP channel TRPV6. J. Physiol. [Epub: Ahead of Print]
Yin, Y., F. Zhang, S. Feng, K.J. Butay, M.J. Borgnia, W. Im, and S.Y. Lee. (2022). Activation mechanism of the mouse cold-sensing TRPM8 channel by cooling agonist and PIP. Science 378: eadd1268.
Yin, Y., M. Wu, L. Zubcevic, W.F. Borschel, G.C. Lander, and S.Y. Lee. (2018). Structure of the cold- and menthol-sensing ion channel TRPM8. Science 359: 237-241.
Yin, Y.L., H.H. Wang, Z.C. Gui, S. Mi, S. Guo, Y. Wang, Q.Q. Wang, R.Z. Yue, L.B. Lin, J.X. Fan, X. Zhang, B.Y. Mao, T.H. Liu, G.R. Wan, H.Q. Zhan, M.L. Zhu, L.H. Jiang, and P. Li. (2022). Citronellal Attenuates Oxidative Stress-Induced Mitochondrial Damage through TRPM2/NHE1 Pathway and Effectively Inhibits Endothelial Dysfunction in Type 2 Diabetes Mellitus. Antioxidants (Basel) 11:.
Yoshida, Y., K. Saitoh, Y. Aihara, S. Okada, T. Misaka, and K. Abe. (2007). Transient receptor potential channel M5 and phospholipaseC-beta2 colocalizing in zebrafish taste receptor cells. Neuroreport 18: 1517-1520.
Zakharian, E., C. Cao, and T. Rohacs. (2010). Gating of transient receptor potential melastatin 8 (TRPM8) channels activated by cold and chemical agonists in planar lipid bilayers. J. Neurosci. 30: 12526-12534.
Zayats V., Samad A., Minofar B., Roelofs KE., Stockner T. and Ettrich R. (2013). Regulation of the transient receptor potential channel TRPA1 by its N-terminal ankyrin repeat domain. J Mol Model. 19(11):4689-700.
Zernov, N., A.V. Veselovsky, V.V. Poroikov, D. Melentieva, A. Bolshakova, and E. Popugaeva. (2022). New Positive TRPC6 Modulator Penetrates Blood-Brain Barrier, Eliminates Synaptic Deficiency and Restores Memory Deficit in 5xFAD Mice. Int J Mol Sci 23:.
Zhai, K., A. Liskova, P. Kubatka, and D. Büsselberg. (2020). Calcium Entry through TRPV1: A Potential Target for the Regulation of Proliferation and Apoptosis in Cancerous and Healthy Cells. Int J Mol Sci 21:.
Zhang, F., A. Jara-Oseguera, T.H. Chang, C. Bae, S.M. Hanson, and K.J. Swartz. (2017). Heat activation is intrinsic to the pore domain of TRPV1. Proc. Natl. Acad. Sci. USA. [Epub: Ahead of Print]
Zhang, J., P. Yuan, C.G. Nichols, and G. Maksaev. (2025). Molecular basis of TRPV3 channel blockade by intracellular polyamines. Commun Biol 8: 727.
Zhang, L., C. Simonsen, L. Zimova, K. Wang, L. Moparthi, R. Gaudet, M. Ekoff, G. Nilsson, U.A. Hellmich, V. Vlachova, P. Gourdon, and P.M. Zygmunt. (2022). Cannabinoid non-cannabidiol site modulation of TRPV2 structure and function. Nat Commun 13: 7483.
Zhang, P., E. Guo, L. Xu, Z. Shen, N. Jiang, and X. Liu. (2024). Knockdown of circ-Gatad1 alleviates LPS induced HK2 cell injury via targeting miR-22-3p/TRPM7 axis in septic acute kidney. BMC Nephrol 25: 79.
Zhang, Y. and Y. Wang. (2017). [TRPV1: an important molecule involved in the peripheral sensitization during chronic pain and central pain modulation]. Sheng Li Xue Bao 69: 677-684.
Zhang, Y., X. Yuan, J. Wang, M. Han, H. Lu, Y. Wang, S. Liu, S. Yang, H.C. Xing, and J. Cheng. (2024). TRPV4 promotes HBV replication and capsid assembly via methylation modification of H3K4 and HBc ubiquitin. J Med Virol 96: e29510.
Zhang, Z., H. Okawa, Y. Wang, and E.R. Liman. (2005). Phosphatidylinositol 4,5-bisphosphate rescues TRPM4 channels from desensitization. J. Biol. Chem. 280: 39185-39192.
Zhao, G., J. Li, Y. Liu, G. Li, Y. Zhang, S. Zhang, and C. Liu. (2024). [Expansion of the genotypic and phenotypic spectrum and treatment of four children with Steroid-resistant nephrotic syndrome due to variants of TRPC6 gene]. Zhonghua Yi Xue Yi Chuan Xue Za Zhi 41: 473-479.
Zhao, Y., B.M. McVeigh, and V.Y. Moiseenkova-Bell. (2021). Structural Pharmacology of TRP Channels. J. Mol. Biol. 166914. [Epub: Ahead of Print]
Zheng, Y., Q. Huang, Y. Zhang, L. Geng, W. Wang, H. Zhang, X. He, and Q. Li. (2023). Multimodal roles of transient receptor potential channel activation in inducing pathological tissue scarification. Front Immunol 14: 1237992.
Zhong, X., L. Long, H. Yao, Z. Zhu, Z. Xie, Y. Zhang, and F. Chen. (2025). Ammonium tetrathiomolybdate attenuates acetaminophen-induced acute liver failure by inhibiting the TRPV4/Calcium/NF-κB signaling pathway. Biochem Pharmacol 237: 116917.
Zhou, X., Z. Su, A. Anishkin, W.J. Haynes, E.M. Friske, S.H. Loukin, C. Kung, and Y. Saimi. (2007). Yeast screens show aromatic residues at the end of the sixth helix anchor transient receptor potential channel gate. Proc. Natl. Acad. Sci. USA. 104: 15555-15559.
Zhou, X.L., S.H. Loukin, R. Coria, C. Kung, and Y. Saimi. (2005). Heterologously expressed fungal transient receptor potential channels retain mechanosensitivity in vitro and osmotic response in vivo. Eur Biophys. J. 34: 413-422.
Zhou, Y., P. Castonguay, E.H. Sidhom, A.R. Clark, M. Dvela-Levitt, S. Kim, J. Sieber, N. Wieder, J.Y. Jung, S. Andreeva, J. Reichardt, F. Dubois, S.C. Hoffmann, J.M. Basgen, M.S. Montesinos, A. Weins, A.C. Johnson, E.S. Lander, M.R. Garrett, C.R. Hopkins, and A. Greka. (2017). A small-molecule inhibitor of TRPC5 ion channels suppresses progressive kidney disease in animal models. Science 358: 1332-1336.
Zhu, C., K. Huang, Y. Wang, K. Alanis, W. Shi, and L.A. Baker. (2021). Imaging with Ion Channels. Anal Chem 93: 5355-5359.
Zimmermann, K., J.K. Lennerz, A. Hein, A.S. Link, J.S. Kaczmarek, M. Delling, S. Uysal, J.D. Pfeifer, A. Riccio, and D.E. Clapham. (2011). Transient receptor potential cation channel, subfamily C, member 5 (TRPC5) is a cold-transducer in the peripheral nervous system. Proc. Natl. Acad. Sci. USA 108: 18114-18119.
Zong, P., C.X. Li, J. Feng, Z. Yue, T. Nethramangalath, Y. Xie, X. Qin, M. Cicchetti, Y. Cai, E. Jellison, M. Matsushita, L.W. Runnels, and L. Yue. (2025). TRPM7 channel activity promotes the pathogenesis of abdominal aortic aneurysms. Nat Cardiovasc Res 4: 197-215.
Zouharova, M., P. Herman, K. Hofbauerová, J. Vondrasek, and K. Bousova. (2019). TRPM6 N-Terminal CaM- and S100A1-Binding Domains. Int J Mol Sci 20:.
Zsidó, B.Z., R. Börzsei, E. Pintér, and C. Hetényi. (2021). Prerequisite Binding Modes Determine the Dynamics of Action of Covalent Agonists of Ion Channel TRPA1. Pharmaceuticals (Basel) 14:.
Zubcevic, L. and S.Y. Lee. (2019). The role of π-helices in TRP channel gating. Curr. Opin. Struct. Biol. [Epub: Ahead of Print]
Zubcevic, L., M.A. Herzik, Jr, B.C. Chung, Z. Liu, G.C. Lander, and S.Y. Lee. (2016). Cryo-electron microscopy structure of the TRPV2 ion channel. Nat Struct Mol Biol 23: 180-186.
Zubcevic, L., W.F. Borschel, A.L. Hsu, M.J. Borgnia, and S.Y. Lee. (2019). Regulatory switch at the cytoplasmic interface controls TRPV channel gating. Elife 8:.